PTEN S-nitrosylation by NOS1 inhibits autophagy in NPC cells
PTEN S-nitrosylation by NOS1 inhibits autophagy in NPC cells. Lingqun Zhu, et al. Cell Death Dis. 2019 Apr;10(4):306. PMC6451008, F1

A small amount of NO produced by NOS1 selectively modifies PTEN by S-nitrosylation, which is dependent on its interaction with PTEN. This led to activation of the AKT/mTOR signaling pathway, the down-regulation of autophagy

Candidate Homo sapiens genes, from OCR of the figure and alias matching: NOS1, PTEN, MTOR
